Organism: Burkholderia xenovorans LB400
Source: RegPrecise 3
Regulator type: RNA regulatory element
Size: 2 genes in 2 operons
Method: comparative genomics reconstruction; positions are relative to the first gene's start codon

Regulated operons:
Operon COG2119
  Element: CGTCCCTCATTGGGG... at -228 (score 25.2)
  COG2119 (Bxe_A0925): Probable transmembrane protein
Operon COG0530
  Element: TCCCCCGGTCACTGG... at -274 (score 61)
  COG0530 (Bxe_A0089): Inner membrane protein YrbG, predicted calcium/sodium:proton antiporter

Regulon: yybP-ykoY regulon
Regulator family: RF00080
Regulog: yybP-ykoY - Burkholderia
